BNIP3
Organism: Homo sapiens

Complexes listed under this subunit:
- BNIP3 x2 [PDB; PDB:2j5d, PDB:2ka2, PDB:2ka1]